Regulon: ModE regulon
Organism: Prosthecochloris aestuarii DSM 271
Source: RegPrecise 3
Regulator type: Transcription factor
Regulation mode: repressor (activator)
Size: 7 genes in 2 operons
Method: comparative genomics reconstruction; positions are relative to the first gene's start codon
Biological process: Molybdopterin biosynthesis
Effector: Molybdate
Regulator family: ModE
Regulator locus tag: Paes_1638
Regulog: ModE - Chlorobiales

Regulated operons:
Operon modA-modB-modE
  Site: TGACGTTATTACATTAAAAACATAACGAAA at -61 (score 5.8)
  modA (Paes_1636): Molybdenum ABC transporter, periplasmic molybdenum-binding protein ModA (TC 3.A.1.8.1)
  modB (Paes_1637): Molybdenum transport system permease protein ModB (TC 3.A.1.8.1)
  modE (Paes_1638): Molybdate-responsive transcriptional regulator ModE
Operon modA-modX-modB-modC
  Site: TTCCGTTGTATATTATAAGTTATAACGAGT at -104 (score 6)
  modA (Paes_0414): Molybdenum ABC transporter, periplasmic molybdenum-binding protein ModA (TC 3.A.1.8.1)
  modX (Paes_0415): Predicted molybdate-binding protein
  modB (Paes_0416): Molybdenum transport system permease protein ModB (TC 3.A.1.8.1)
  modC (Paes_0417): Molybdenum transport ATP-binding protein ModC (TC 3.A.1.8.1)
